A drug

## Properties
  Formula: (C25H27F3N2O3)2. H2SO4
  Exact mass: 1018.3621
  Mol weight: 1019.06

## Efficacy
  Peroxisome proliferator-activated receptor (PPAR) delta agonist

## Targets
  NR1C3 (PPARG)

## Pathways of the targets
  PPAR signaling pathway (hsa03320)
  AMPK signaling pathway (hsa04152)

Name of this drug: Bocidelpar sulfate (USAN)
KEGG drug D12243

## Classification
  Target-based classification of drugs > Nuclear receptors > Thyroid hormone like receptors > Peroxisome proliferator-activated receptor (PPAR) > NR1C3 (PPARG)

## Comment
  Treatment of Duchenne muscular dystrophy and primary mitochondrial myopathy
  Chemical structure group: DG03197

## Cross-references
  CAS: 2095128-21-3
  PubChem: 497620656
